Organism: Bifidobacteriaceae
Source: RegPrecise 3
Regulator type: Transcription factor
Genomes: Bifidobacterium adolescentis ATCC 15703 (2 genes); Bifidobacterium dentium Bd1 (6 genes); Bifidobacterium animalis subsp. lactis AD011 (3 genes); Bifidobacterium angulatum DSM 20098 (3 genes); Bifidobacterium gallicum DSM 20093 (5 genes)
Most common sites: TTGATAAAACGTTTTATCAT, TTGCCAAATCGATTTATCTT, TTGATAAATCGATTTGGCAA, TTGCCAAATCGATTTATCAA, ATGATAAAACGCTTTATCAT, TTGGTAAAACGTTTTATCAC

Regulated gene orthologs, most conserved first:
- rihC (Non-specific ribonucleoside hydrolase (EC 3.2.-.-)): 5 of 5 genomes (BAD_1486, BDP_2026, BLA_0696, BIFANG_00967, BIFGAL_01915)
- rbsK (Ribokinase (EC 2.7.1.15)): 5 of 5 genomes (BAD_1485, BDP_2024, BLA_0694, BIFANG_00969, BIFGAL_01916)
- iunT (Predicted inosine-uridine transporter, MFS family): 3 of 5 genomes (BDP_1918, BLA_0695, BIFANG_00968)
- rbsR3 (Transcriptional regulator of ribonucleside utilization, LacI family): 2 of 5 genomes (BDP_1919, BIFGAL_01913)
- iunH (Inosine-uridine preferring nucleoside hydrolase (EC 3.2.2.1)): 2 of 5 genomes (BDP_1920, BIFGAL_01080)
- nupC (Ribonucleoside permease): 1 of 5 genomes (BIFGAL_01002)

Regulog: RbsR3 - Bifidobacteriaceae
Biological process: Ribonucleoside utilization
Effector: Ribose
Regulator family: LacI
